Left side:
- 1,2,3-tri-(9Z,12Z,15Z)-octadecatrienoylglycerol [1,2,3-trilinolenoylglycerol]: CHEBI:75845; formula C57H92O6, charge 0; SMILES CC/C=C\C/C=C\C/C=C\CCCCCCCC(=O)OCC(COC(=O)CCCCCCC/C=C\C/C=C\C/C=C\CC)OC(=O)CCCCCCC/C=C\C/C=C\C/C=C\CC
- H2O [water]: CHEBI:15377; formula H2O, charge 0; SMILES O
Right side:
- 1,3-di-(9Z,12Z,15Z)-octadecatrienoylglycerol [1,3-dilinolenoylglycerol]: CHEBI:75852; formula C39H64O5, charge 0; SMILES CC/C=C\C/C=C\C/C=C\CCCCCCCC(=O)OCC(O)COC(=O)CCCCCCC/C=C\C/C=C\C/C=C\CC
- (9Z,12Z,15Z)-octadecatrienoate [α-linolenate]: CHEBI:32387; formula C18H29O2, charge -1; SMILES CC/C=C\C/C=C\C/C=C\CCCCCCCC(=O)[O-]
- H(+) [hydron]: CHEBI:15378; formula H, charge 1; SMILES [H+]
Reaction SMILES (left to right): CC/C=C\C/C=C\C/C=C\CCCCCCCC(=O)OCC(COC(=O)CCCCCCC/C=C\C/C=C\C/C=C\CC)OC(=O)CCCCCCC/C=C\C/C=C\C/C=C\CC.[H]O[H]>>CC/C=C\C/C=C\C/C=C\CCCCCCCC(=O)OCC(O)COC(=O)CCCCCCC/C=C\C/C=C\C/C=C\CC.CC/C=C\C/C=C\C/C=C\CCCCCCCC(=O)[O-].[H+]
Status: approved, chemically balanced.

Enzymes curated in Swiss-Prot (4 proteins, 4 organisms):
- Mus musculus (Mouse): Pnpla2, Patatin-like phospholipase domain-containing protein 2 (Q8BJ56; physiological direction left-to-right; experimental; PMID:23066022)
- Bos taurus (Bovine): PNPLA2, Patatin-like phospholipase domain-containing protein 2 (Q2KI18; physiological direction left-to-right; by similarity)
- Homo sapiens (Human): PNPLA2, Patatin-like phospholipase domain-containing protein 2 (Q96AD5; physiological direction left-to-right; by similarity)
- Rattus norvegicus (Rat): Pnpla2, Patatin-like phospholipase domain-containing protein 2 (P0C548; physiological direction left-to-right; by similarity)

Literature: PMID:23066022

These participants make up RHEA:38411: 1,2,3-tri-(9Z,12Z,15Z)-octadecatrienoylglycerol + H2O = 1,3-di-(9Z,12Z,15Z)-octadecatrienoylglycerol + (9Z,12Z,15Z)-octadecatrienoate + H(+)
Gene Ontology function: GO:0004806 triacylglycerol lipase activity
Specific form of: a triacylglycerol + H2O = a 1,3-diacylglycerol + a fatty acid + H(+) (RHEA:38495)
